Category: ecm regulator
Organism: Homo sapiens
Source: OmniPath, functional category of intercellular communication

Members (195):
, A2M, A2ML1, ADAM10, ADAM11, ADAM12, ADAM15, ADAM17, ADAM18, ADAM19, ADAM2, ADAM20, ADAM21, ADAM22, ADAM23, ADAM28, ADAM29, ADAM32, ADAM33, ADAM7, ADAM8, ADAM9, ADAMDEC1, ADAMTS1, ADAMTS10, ADAMTS12, ADAMTS13, ADAMTS14, ADAMTS15, ADAMTS16, ADAMTS17, ADAMTS18, ADAMTS19, ADAMTS2, ADAMTS20, ADAMTS3, ADAMTS4, ADAMTS5, ADAMTS6, ADAMTS7, ADAMTS8, ADAMTS9, ADAMTSL1, ADAMTSL2, ADAMTSL3, ADAMTSL4, ADAMTSL5, AGT, AMBP, BMP1
C17orf58, CELA1, CELA2A, CELA2B, CELA3A, CELA3B, CPAMD8, CPN2, CST1, CST11, CST2, CST3, CST4, CST5, CST6, CST7, CST8, CST9, CST9L, CSTL1, CTSB, CTSG, CTSK, CTSL, CTSS, ELANE, F10, F12, F13B, F2, F7, F9, FAM20A, FAM20C, HABP2, HMSD, HPSE, HPSE2, HRG, HTRA1, HTRA3, HTRA4, HYAL1, HYAL2, HYAL3, HYAL4, ITIH1, ITIH2, ITIH3, ITIH4
ITIH5, ITIH6, KAZALD1, KNG1, LOX, LOXL1, LOXL2, LOXL3, LOXL4, LPA, MASP1, MASP2, MEP1A, MEP1B, MMP1, MMP10, MMP11, MMP12, MMP13, MMP14, MMP15, MMP16, MMP17, MMP19, MMP2, MMP20, MMP21, MMP23B, MMP24, MMP25, MMP26, MMP27, MMP28, MMP3, MMP7, MMP8, MMP9, OGFOD1, OGFOD2, P3H1, PAMR1, PAPPA, PAPPA2, PCSK5, PCSK6, PI3, PLAT, PLAU, PLG, PLOD1
PLOD3, PRSS1, PRSS12, PRSS2, PRSS3, PZP, SERPINA1, SERPINA10, SERPINA11, SERPINA12, SERPINA3, SERPINA4, SERPINA5, SERPINA6, SERPINA7, SERPINB1, SERPINB12, SERPINB2, SERPINB5, SERPINC1, SERPIND1, SERPINE1, SERPINE2, SERPINE3, SERPINF1, SERPINF2, SERPING1, SERPINI1, SERPINI2, SLPI, SPAM1, ST14, SULF1, SULF2, TGM1, TGM2, TGM4, TGM7, TIMP1, TIMP2, TIMP3, TIMP4, TLL1, TLL2, TMPRSS15